NFX1
Type: protein
Organism: Homo sapiens
Identifier: Q12986
Protein name: Transcriptional repressor NF-X1

Targets:
NFX1 up-regulates the activity of PABPC1 by binding. PMID 17267499
NFX1 up-regulates the activity of SIN3A by binding. PMID 18505829
NFX1 increases the expression of TERT by transcriptional regulation. PMID 17267499
NFX1 represses the expression of HLA-DRA by transcriptional regulation. PMID 7964459